Ortholog: PR domain zinc finger protein 10
KEGG ortholog K24643
Symbol: PRDM10
EC: 2.1.1.-

Diseases
* Birt-Hogg-Dube syndrome (H00818)

Functional classification
* KEGG Orthology (KO) > Brite Hierarchies > Protein families: genetic information processing > Transcription factors
* Transcription factors > Eukaryotic type > Zinc finger > Cys2His2 PRDM

Genes in model organisms
* Homo sapiens (human): PRDM10
* Mus musculus (house mouse): Prdm10
* Rattus norvegicus (rat): Prdm10
* Danio rerio (zebrafish): prdm10

References
* Siegel DA et al. Ectopic dendrite initiation: CNS pathogenesis as a model of CNS development. Int J Dev Neurosci 20:373-89 (2002) doi:10.1016/s0736-5748(02)00055-2
